BglR regulon
Bacillus subtilis subsp. subtilis str. 168, RegPrecise 3

Biological process: Beta-glucosides utilization
Effector: Beta-glucoside-6-phosphate
Regulator family: GntR/Others
Regulator locus tag: BSU40130
Regulog: BglR - Bacillales
Regulator type: Transcription factor
Regulation mode: repressor
Size: 3 genes in 2 operons
Method: comparative genomics reconstruction; positions are relative to the first gene's start codon

Regulated operons:
- yyzE-bglA. Site: AATTATACCGTTACAATT at -242 (score 6.5). Genes: yyzE (BSU40120): PTS system, aryl-phospho-beta-glucoside-specific IIA component (EC 2.7.1.69); bglA (BSU40110): Aryl-phospho-beta-glucosidase (EC 3.2.1.86).
- bglR. Site: AATTGTAACGGTATAATT at -119 (score 6.5). Genes: bglR (BSU40130): Transcriptional regulator of beta-glucosidase, GntR family.
